Glycolysis in Bordetella pertussis (strain Tohama I / ATCC BAA-589 / NCTC 13251)

Class: Carbohydrate degradation

Sub-pathway: D-glyceraldehyde 3-phosphate and glycerone phosphate from D-glucose
Step 2 of 4: Glucose-6-phosphate isomerase, gene pgi (BP3142), UniProt Q7VUF4, EC 5.3.1.9
  alpha-D-glucose 6-phosphate = beta-D-fructose 6-phosphate [RHEA:11816]
  Location: Cytoplasm
  Function: Catalyzes the reversible isomerization of glucose-6-phosphate to fructose-6-phosphate.
  Evidence for the pathway: by sequence model

Sub-pathway: D-glyceraldehyde 3-phosphate from glycerone phosphate
Step 1 of 1: Triosephosphate isomerase, gene tpiA (BP0801), UniProt Q7VZT5, EC 5.3.1.1
  D-glyceraldehyde 3-phosphate = dihydroxyacetone phosphate [RHEA:18585]
  Location: Cytoplasm
  Function: Involved in the gluconeogenesis. Catalyzes stereospecifically the conversion of dihydroxyacetone phosphate (DHAP) to D-glyceraldehyde-3-phosphate (G3P).
  Evidence for the pathway: by sequence model

Sub-pathway: pyruvate from D-glyceraldehyde 3-phosphate
Step 2 of 5: Phosphoglycerate kinase, gene pgk (BP1001), UniProt Q7VZB8, EC 2.7.2.3
  (2R)-3-phosphoglycerate + ATP = (2R)-3-phospho-glyceroyl phosphate + ADP [RHEA:14801]
  Location: Cytoplasm
  Evidence for the pathway: by sequence model
Step 3 of 5: 2,3-bisphosphoglycerate-dependent phosphoglycerate mutase, gene gpmA (BP0607), UniProt Q7VS43, EC 5.4.2.11
  (2R)-2-phosphoglycerate = (2R)-3-phosphoglycerate [RHEA:15901]
  Evidence for the pathway: by sequence model
Step 4 of 5: Enolase, gene eno (BP2386), UniProt Q7VW79, EC 4.2.1.11
  (2R)-2-phosphoglycerate = phosphoenolpyruvate + H2O [RHEA:10164]
  Cofactors: Mg(2+)
  Location: Cytoplasm. Secreted. Cell surface
  Evidence for the pathway: by sequence model
